Kinetic measurements of one enzymatic reaction
Clostridium sp.: butyrate---acetoacetate CoA-transferase (EC 2.8.3.9). Source: Butyryl-CoA:Acetoacetate CoA-transferase from a Lysine-fermenting Clostridium (PMID 624727).
  - forward direction; cofactor Mg2+; rate law Ping Pong; pH 8.1, 25 °C; Km(Isobutanoate) 0.014 M, concentration(unknown compound) 1.2e-05 to 0.00024 mg/ml, concentration(Isobutanoate) 0 to 0.01 M, concentration(Acetoacetyl-CoA) 5e-05 M, concentration(Mg2+) 0.02 M

Reaction: Acetoacetyl-CoA + Isobutanoate <-> Acetoacetate + 2-Methylpropanoyl-CoA (SABIO-RK)